CPNE2: innate immunity interactions
Curated in InnateDB. Organism: Homo sapiens.

- IKBKG interacts with CPNE2 (physical association). protein array, PMID 20098747